Reactions recorded in HMDB (Homo sapiens)

5-hydroxy-7-methoxy-6-[3,4,5-trihydroxy-6-(hydroxymethyl)oxan-2-yl]-2-(2,4,5-trihydroxyphenyl)-4H-chromen-4-one = {4,5-dihydroxy-2-[5-hydroxy-7-methoxy-4-oxo-2-(2,4,5-trihydroxyphenyl)-4H-chromen-6-yl]-6-(hydroxymethyl)oxan-3-yl}oxidanesulfonic acid
5-hydroxy-7-methoxy-6-[3,4,5-trihydroxy-6-(hydroxymethyl)oxan-2-yl]-2-(2,4,5-trihydroxyphenyl)-4H-chromen-4-one = {3,5-dihydroxy-2-[5-hydroxy-7-methoxy-4-oxo-2-(2,4,5-trihydroxyphenyl)-4H-chromen-6-yl]-6-(hydroxymethyl)oxan-4-yl}oxidanesulfonic acid
5-hydroxy-7-methoxy-6-[3,4,5-trihydroxy-6-(hydroxymethyl)oxan-2-yl]-2-(2,4,5-trihydroxyphenyl)-4H-chromen-4-one = {4,5-dihydroxy-6-[5-hydroxy-7-methoxy-4-oxo-2-(2,4,5-trihydroxyphenyl)-4H-chromen-6-yl]-2-(hydroxymethyl)oxan-3-yl}oxidanesulfonic acid
5-hydroxy-7-methoxy-6-[3,4,5-trihydroxy-6-(hydroxymethyl)oxan-2-yl]-2-(2,4,5-trihydroxyphenyl)-4H-chromen-4-one = 2-(2,5-dihydroxy-4-methoxyphenyl)-5-hydroxy-7-methoxy-6-[3,4,5-trihydroxy-6-(hydroxymethyl)oxan-2-yl]-4H-chromen-4-one
2-(3,4-dihydroxyphenyl)-5,7-dihydroxy-6-[3,4,5-trihydroxy-6-(hydroxymethyl)oxan-2-yl]-4H-chromen-4-one = 6-{[2-(3,4-dihydroxyphenyl)-7-hydroxy-4-oxo-6-[3,4,5-trihydroxy-6-(hydroxymethyl)oxan-2-yl]-4H-chromen-5-yl]oxy}-3,4,5-trihydroxyoxane-2-carboxylic acid
2-(3,4-dihydroxyphenyl)-5,7-dihydroxy-6-[3,4,5-trihydroxy-6-(hydroxymethyl)oxan-2-yl]-4H-chromen-4-one = 6-(4-{5,7-dihydroxy-4-oxo-6-[3,4,5-trihydroxy-6-(hydroxymethyl)oxan-2-yl]-4H-chromen-2-yl}-2-hydroxyphenoxy)-3,4,5-trihydroxyoxane-2-carboxylic acid
2-(3,4-dihydroxyphenyl)-5,7-dihydroxy-6-[3,4,5-trihydroxy-6-(hydroxymethyl)oxan-2-yl]-4H-chromen-4-one = 6-(5-{5,7-dihydroxy-4-oxo-6-[3,4,5-trihydroxy-6-(hydroxymethyl)oxan-2-yl]-4H-chromen-2-yl}-2-hydroxyphenoxy)-3,4,5-trihydroxyoxane-2-carboxylic acid
2-(3,4-dihydroxyphenyl)-5,7-dihydroxy-6-[3,4,5-trihydroxy-6-(hydroxymethyl)oxan-2-yl]-4H-chromen-4-one = 6-{[2-(3,4-dihydroxyphenyl)-5-hydroxy-4-oxo-6-[3,4,5-trihydroxy-6-(hydroxymethyl)oxan-2-yl]-4H-chromen-7-yl]oxy}-3,4,5-trihydroxyoxane-2-carboxylic acid
2-(3,4-dihydroxyphenyl)-5,7-dihydroxy-6-[3,4,5-trihydroxy-6-(hydroxymethyl)oxan-2-yl]-4H-chromen-4-one = (5-{5,7-dihydroxy-4-oxo-6-[3,4,5-trihydroxy-6-(hydroxymethyl)oxan-2-yl]-4H-chromen-2-yl}-2-hydroxyphenyl)oxidanesulfonic acid
2-(3,4-dihydroxyphenyl)-5,7-dihydroxy-6-[3,4,5-trihydroxy-6-(hydroxymethyl)oxan-2-yl]-4H-chromen-4-one = {2-[2-(3,4-dihydroxyphenyl)-5,7-dihydroxy-4-oxo-4H-chromen-6-yl]-4,5-dihydroxy-6-(hydroxymethyl)oxan-3-yl}oxidanesulfonic acid
2-(3,4-dihydroxyphenyl)-5,7-dihydroxy-6-[3,4,5-trihydroxy-6-(hydroxymethyl)oxan-2-yl]-4H-chromen-4-one = {2-[2-(3,4-dihydroxyphenyl)-5,7-dihydroxy-4-oxo-4H-chromen-6-yl]-3,5-dihydroxy-6-(hydroxymethyl)oxan-4-yl}oxidanesulfonic acid
2-(3,4-dihydroxyphenyl)-5,7-dihydroxy-6-[3,4,5-trihydroxy-6-(hydroxymethyl)oxan-2-yl]-4H-chromen-4-one = {6-[2-(3,4-dihydroxyphenyl)-5,7-dihydroxy-4-oxo-4H-chromen-6-yl]-4,5-dihydroxy-2-(hydroxymethyl)oxan-3-yl}oxidanesulfonic acid
5-hydroxy-2-(3-hydroxyphenyl)-7-methoxy-6-[3,4,5-trihydroxy-6-(hydroxymethyl)oxan-2-yl]-4H-chromen-4-one = 3,4,5-trihydroxy-6-{[2-(3-hydroxyphenyl)-7-methoxy-4-oxo-6-[3,4,5-trihydroxy-6-(hydroxymethyl)oxan-2-yl]-4H-chromen-5-yl]oxy}oxane-2-carboxylic acid
5-hydroxy-2-(3-hydroxyphenyl)-7-methoxy-6-[3,4,5-trihydroxy-6-(hydroxymethyl)oxan-2-yl]-4H-chromen-4-one = 3,4,5-trihydroxy-6-(3-{5-hydroxy-7-methoxy-4-oxo-6-[3,4,5-trihydroxy-6-(hydroxymethyl)oxan-2-yl]-4H-chromen-2-yl}phenoxy)oxane-2-carboxylic acid
5-hydroxy-2-(3-hydroxyphenyl)-7-methoxy-6-[3,4,5-trihydroxy-6-(hydroxymethyl)oxan-2-yl]-4H-chromen-4-one = {4,5-dihydroxy-2-[5-hydroxy-2-(3-hydroxyphenyl)-7-methoxy-4-oxo-4H-chromen-6-yl]-6-(hydroxymethyl)oxan-3-yl}oxidanesulfonic acid
5-hydroxy-2-(3-hydroxyphenyl)-7-methoxy-6-[3,4,5-trihydroxy-6-(hydroxymethyl)oxan-2-yl]-4H-chromen-4-one = {3,5-dihydroxy-2-[5-hydroxy-2-(3-hydroxyphenyl)-7-methoxy-4-oxo-4H-chromen-6-yl]-6-(hydroxymethyl)oxan-4-yl}oxidanesulfonic acid
5-hydroxy-2-(3-hydroxyphenyl)-7-methoxy-6-[3,4,5-trihydroxy-6-(hydroxymethyl)oxan-2-yl]-4H-chromen-4-one = {4,5-dihydroxy-6-[5-hydroxy-2-(3-hydroxyphenyl)-7-methoxy-4-oxo-4H-chromen-6-yl]-2-(hydroxymethyl)oxan-3-yl}oxidanesulfonic acid
5,7-dihydroxy-2-(3-hydroxyphenyl)-6-[3,4,5-trihydroxy-6-(hydroxymethyl)oxan-2-yl]-4H-chromen-4-one = 3,4,5-trihydroxy-6-{[7-hydroxy-2-(3-hydroxyphenyl)-4-oxo-6-[3,4,5-trihydroxy-6-(hydroxymethyl)oxan-2-yl]-4H-chromen-5-yl]oxy}oxane-2-carboxylic acid
5,7-dihydroxy-2-(3-hydroxyphenyl)-6-[3,4,5-trihydroxy-6-(hydroxymethyl)oxan-2-yl]-4H-chromen-4-one = 6-(3-{5,7-dihydroxy-4-oxo-6-[3,4,5-trihydroxy-6-(hydroxymethyl)oxan-2-yl]-4H-chromen-2-yl}phenoxy)-3,4,5-trihydroxyoxane-2-carboxylic acid
5,7-dihydroxy-2-(3-hydroxyphenyl)-6-[3,4,5-trihydroxy-6-(hydroxymethyl)oxan-2-yl]-4H-chromen-4-one = 3,4,5-trihydroxy-6-{[5-hydroxy-2-(3-hydroxyphenyl)-4-oxo-6-[3,4,5-trihydroxy-6-(hydroxymethyl)oxan-2-yl]-4H-chromen-7-yl]oxy}oxane-2-carboxylic acid
(2Z)-3-(6,7-dimethoxy-2H-1,3-benzodioxol-5-yl)-2-hydroxyprop-2-enal = 2-amino-4-({1-[(carboxymethyl)-C-hydroxycarbonimidoyl]-2-{[1-(6,7-dimethoxy-2H-1,3-benzodioxol-5-yl)-2-hydroxy-3-oxopropyl]sulfanyl}ethyl}-C-hydroxycarbonimidoyl)butanoic acid
3-(6,7-dimethoxy-2H-1,3-benzodioxol-5-yl)oxirane-2-carbaldehyde = 2-amino-4-({1-[(carboxymethyl)-C-hydroxycarbonimidoyl]-2-{[1-(6,7-dimethoxy-2H-1,3-benzodioxol-5-yl)-1-hydroxy-3-oxopropan-2-yl]sulfanyl}ethyl}-C-hydroxycarbonimidoyl)butanoic acid
[3-(6,7-dimethoxy-2H-1,3-benzodioxol-5-yl)oxiran-2-yl]methanol = 2-amino-4-({1-[(carboxymethyl)-C-hydroxycarbonimidoyl]-2-{[1-(6,7-dimethoxy-2H-1,3-benzodioxol-5-yl)-1,3-dihydroxypropan-2-yl]sulfanyl}ethyl}-C-hydroxycarbonimidoyl)butanoic acid
[3-(6,7-dimethoxy-2H-1,3-benzodioxol-5-yl)oxiran-2-yl]methanol = 2-amino-4-({1-[(carboxymethyl)-C-hydroxycarbonimidoyl]-2-{[1-(6,7-dimethoxy-2H-1,3-benzodioxol-5-yl)-2,3-dihydroxypropyl]sulfanyl}ethyl}-C-hydroxycarbonimidoyl)butanoic acid
3-(6,7-dimethoxy-2H-1,3-benzodioxol-5-yl)oxirane-2-carboxylic acid = 2-amino-4-[(2-{[1-carboxy-2-(6,7-dimethoxy-2H-1,3-benzodioxol-5-yl)-2-hydroxyethyl]sulfanyl}-1-[(carboxymethyl)-C-hydroxycarbonimidoyl]ethyl)-C-hydroxycarbonimidoyl]butanoic acid
3-(6,7-dimethoxy-2H-1,3-benzodioxol-5-yl)oxirane-2-carboxylic acid = 2-amino-4-[(2-{[2-carboxy-1-(6,7-dimethoxy-2H-1,3-benzodioxol-5-yl)-2-hydroxyethyl]sulfanyl}-1-[(carboxymethyl)-C-hydroxycarbonimidoyl]ethyl)-C-hydroxycarbonimidoyl]butanoic acid
3-hydroxy-10-(3-methoxyphenyl)-8-(3,5,7-trihydroxy-4-oxo-3,4-dihydro-2H-1-benzopyran-2-yl)-4-oxatricyclo[4.3.1.0³,⁷]decan-2-one = 6-({3,7-dihydroxy-2-[3-hydroxy-10-(3-methoxyphenyl)-2-oxo-4-oxatricyclo[4.3.1.0³,⁷]decan-8-yl]-4-oxo-3,4-dihydro-2H-1-benzopyran-5-yl}oxy)-3,4,5-trihydroxyoxane-2-carboxylic acid
3-hydroxy-10-(3-methoxyphenyl)-8-(3,5,7-trihydroxy-4-oxo-3,4-dihydro-2H-1-benzopyran-2-yl)-4-oxatricyclo[4.3.1.0³,⁷]decan-2-one = 6-({3,5-dihydroxy-2-[3-hydroxy-10-(3-methoxyphenyl)-2-oxo-4-oxatricyclo[4.3.1.0³,⁷]decan-8-yl]-4-oxo-3,4-dihydro-2H-1-benzopyran-7-yl}oxy)-3,4,5-trihydroxyoxane-2-carboxylic acid
3-hydroxy-10-(3-methoxyphenyl)-8-(3,5,7-trihydroxy-4-oxo-3,4-dihydro-2H-1-benzopyran-2-yl)-4-oxatricyclo[4.3.1.0³,⁷]decan-2-one = {5,7-dihydroxy-2-[3-hydroxy-10-(3-methoxyphenyl)-2-oxo-4-oxatricyclo[4.3.1.0³,⁷]decan-8-yl]-4-oxo-3,4-dihydro-2H-1-benzopyran-3-yl}oxidanesulfonic acid
3,5,7-trihydroxy-2-(1-hydroxy-3-methoxy-4-oxocyclohexa-2,5-dien-1-yl)-6-methoxy-4H-chromen-4-one = 6-{[3,7-dihydroxy-2-(1-hydroxy-3-methoxy-4-oxocyclohexa-2,5-dien-1-yl)-6-methoxy-4-oxo-4H-chromen-5-yl]oxy}-3,4,5-trihydroxyoxane-2-carboxylic acid
3,5,7-trihydroxy-2-(1-hydroxy-3-methoxy-4-oxocyclohexa-2,5-dien-1-yl)-6-methoxy-4H-chromen-4-one = 6-{[3,5-dihydroxy-2-(1-hydroxy-3-methoxy-4-oxocyclohexa-2,5-dien-1-yl)-6-methoxy-4-oxo-4H-chromen-7-yl]oxy}-3,4,5-trihydroxyoxane-2-carboxylic acid
3,5,7-trihydroxy-2-(1-hydroxy-3-methoxy-4-oxocyclohexa-2,5-dien-1-yl)-6-methoxy-4H-chromen-4-one = 6-{[5,7-dihydroxy-2-(1-hydroxy-3-methoxy-4-oxocyclohexa-2,5-dien-1-yl)-6-methoxy-4-oxo-4H-chromen-3-yl]oxy}-3,4,5-trihydroxyoxane-2-carboxylic acid
3,5,7-trihydroxy-2-(1-hydroxy-5-methoxy-4-oxocyclohex-2-en-1-yl)-6-methoxy-4H-chromen-4-one = 6-{[3,7-dihydroxy-2-(1-hydroxy-5-methoxy-4-oxocyclohex-2-en-1-yl)-6-methoxy-4-oxo-4H-chromen-5-yl]oxy}-3,4,5-trihydroxyoxane-2-carboxylic acid
3,5,7-trihydroxy-2-(1-hydroxy-5-methoxy-4-oxocyclohex-2-en-1-yl)-6-methoxy-4H-chromen-4-one = 6-{[3,5-dihydroxy-2-(1-hydroxy-5-methoxy-4-oxocyclohex-2-en-1-yl)-6-methoxy-4-oxo-4H-chromen-7-yl]oxy}-3,4,5-trihydroxyoxane-2-carboxylic acid
3,5,7-trihydroxy-2-(1-hydroxy-5-methoxy-4-oxocyclohex-2-en-1-yl)-6-methoxy-4H-chromen-4-one = 6-{[5,7-dihydroxy-2-(1-hydroxy-5-methoxy-4-oxocyclohex-2-en-1-yl)-6-methoxy-4-oxo-4H-chromen-3-yl]oxy}-3,4,5-trihydroxyoxane-2-carboxylic acid
3,5,7-trihydroxy-2-(1-hydroxy-3-methoxy-4-oxocyclohex-2-en-1-yl)-6-methoxy-4H-chromen-4-one = 6-{[3,7-dihydroxy-2-(1-hydroxy-3-methoxy-4-oxocyclohex-2-en-1-yl)-6-methoxy-4-oxo-4H-chromen-5-yl]oxy}-3,4,5-trihydroxyoxane-2-carboxylic acid
3,5,7-trihydroxy-2-(1-hydroxy-3-methoxy-4-oxocyclohex-2-en-1-yl)-6-methoxy-4H-chromen-4-one = 6-{[3,5-dihydroxy-2-(1-hydroxy-3-methoxy-4-oxocyclohex-2-en-1-yl)-6-methoxy-4-oxo-4H-chromen-7-yl]oxy}-3,4,5-trihydroxyoxane-2-carboxylic acid
3,5,7-trihydroxy-2-(1-hydroxy-3-methoxy-4-oxocyclohex-2-en-1-yl)-6-methoxy-4H-chromen-4-one = 6-{[5,7-dihydroxy-2-(1-hydroxy-3-methoxy-4-oxocyclohex-2-en-1-yl)-6-methoxy-4-oxo-4H-chromen-3-yl]oxy}-3,4,5-trihydroxyoxane-2-carboxylic acid
15,17-dihydroxy-11-methoxy-6,8,20-trioxapentacyclo[10.8.0.0²,⁹.0³,⁷.0¹⁴,¹⁹]icosa-1(12),2(9),4,10,14,16,18-heptaen-13-one = 3,4,5-trihydroxy-6-({15-hydroxy-11-methoxy-13-oxo-6,8,20-trioxapentacyclo[10.8.0.0²,⁹.0³,⁷.0¹⁴,¹⁹]icosa-1(12),2(9),4,10,14,16,18-heptaen-17-yl}oxy)oxane-2-carboxylic acid
15,17-dihydroxy-11-methoxy-6,8,20-trioxapentacyclo[10.8.0.0²,⁹.0³,⁷.0¹⁴,¹⁹]icosa-1(12),2(9),4,10,14,16,18-heptaen-13-one = 3,4,5-trihydroxy-6-({17-hydroxy-11-methoxy-13-oxo-6,8,20-trioxapentacyclo[10.8.0.0²,⁹.0³,⁷.0¹⁴,¹⁹]icosa-1(12),2(9),4,10,14(19),15,17-heptaen-15-yl}oxy)oxane-2-carboxylic acid
15,16-dihydroxy-11-methoxy-6,8,20-trioxapentacyclo[10.8.0.0²,⁹.0³,⁷.0¹⁴,¹⁹]icosa-1(12),2(9),4,10,14(19),15,17-heptaen-13-one = 3,4,5-trihydroxy-6-({15-hydroxy-11-methoxy-13-oxo-6,8,20-trioxapentacyclo[10.8.0.0²,⁹.0³,⁷.0¹⁴,¹⁹]icosa-1(12),2(9),4,10,14(19),15,17-heptaen-16-yl}oxy)oxane-2-carboxylic acid
15,16-dihydroxy-11-methoxy-6,8,20-trioxapentacyclo[10.8.0.0²,⁹.0³,⁷.0¹⁴,¹⁹]icosa-1(12),2(9),4,10,14(19),15,17-heptaen-13-one = 3,4,5-trihydroxy-6-({16-hydroxy-11-methoxy-13-oxo-6,8,20-trioxapentacyclo[10.8.0.0²,⁹.0³,⁷.0¹⁴,¹⁹]icosa-1(12),2(9),4,10,14(19),15,17-heptaen-15-yl}oxy)oxane-2-carboxylic acid
16-hydroxy-12-methoxy-5,7,9,21-tetraoxahexacyclo[11.8.0.0²,¹⁰.0³,⁸.0⁴,⁶.0¹⁵,²⁰]henicosa-1(13),2(10),11,15,17,19-hexaen-14-one = 3,4,5-trihydroxy-6-({12-methoxy-14-oxo-5,7,9,21-tetraoxahexacyclo[11.8.0.0²,¹⁰.0³,⁸.0⁴,⁶.0¹⁵,²⁰]henicosa-1(13),2(10),11,15(20),16,18-hexaen-16-yl}oxy)oxane-2-carboxylic acid
17-hydroxy-11,15-dimethoxy-6,8,20-trioxapentacyclo[10.8.0.0²,⁹.0³,⁷.0¹⁴,¹⁹]icosa-1(12),2(9),4,10,14,16,18-heptaen-13-one = 6-({11,15-dimethoxy-13-oxo-6,8,20-trioxapentacyclo[10.8.0.0²,⁹.0³,⁷.0¹⁴,¹⁹]icosa-1(12),2(9),4,10,14,16,18-heptaen-17-yl}oxy)-3,4,5-trihydroxyoxane-2-carboxylic acid
16-hydroxy-11,15-dimethoxy-6,8,20-trioxapentacyclo[10.8.0.0²,⁹.0³,⁷.0¹⁴,¹⁹]icosa-1(12),2(9),4,10,14(19),15,17-heptaen-13-one = 6-({11,15-dimethoxy-13-oxo-6,8,20-trioxapentacyclo[10.8.0.0²,⁹.0³,⁷.0¹⁴,¹⁹]icosa-1(12),2(9),4,10,14(19),15,17-heptaen-16-yl}oxy)-3,4,5-trihydroxyoxane-2-carboxylic acid
11-hydroxy-15-methoxy-6,8,20-trioxapentacyclo[10.8.0.0²,⁹.0³,⁷.0¹⁴,¹⁹]icosa-1(12),2(9),4,10,14,16,18-heptaen-13-one = 3,4,5-trihydroxy-6-({15-methoxy-13-oxo-6,8,20-trioxapentacyclo[10.8.0.0²,⁹.0³,⁷.0¹⁴,¹⁹]icosa-1,4,9,11,14,16,18-heptaen-11-yl}oxy)oxane-2-carboxylic acid
12,16-dimethoxy-5,7,9,21-tetraoxahexacyclo[11.8.0.0²,¹⁰.0³,⁸.0⁴,⁶.0¹⁵,²⁰]henicosa-1(13),2(10),11,15,17,19-hexaen-14-one = 2-amino-4-({1-[(carboxymethyl)-C-hydroxycarbonimidoyl]-2-({5-hydroxy-11,15-dimethoxy-13-oxo-6,8,20-trioxapentacyclo[10.8.0.0²,⁹.0³,⁷.0¹⁴,¹⁹]icosa-1(12),2(9),10,14,16,18-hexaen-4-yl}sulfanyl)ethyl}-C-hydroxycarbonimidoyl)butanoic acid
15,17-dihydroxy-11-methoxy-6,8,20-trioxapentacyclo[10.8.0.0²,⁹.0³,⁷.0¹⁴,¹⁹]icosa-1(12),2(9),10,14,16,18-hexaen-13-one = 3,4,5-trihydroxy-6-({15-hydroxy-11-methoxy-13-oxo-6,8,20-trioxapentacyclo[10.8.0.0²,⁹.0³,⁷.0¹⁴,¹⁹]icosa-1(12),2(9),10,14,16,18-hexaen-17-yl}oxy)oxane-2-carboxylic acid
15,17-dihydroxy-11-methoxy-6,8,20-trioxapentacyclo[10.8.0.0²,⁹.0³,⁷.0¹⁴,¹⁹]icosa-1(12),2(9),10,14,16,18-hexaen-13-one = 3,4,5-trihydroxy-6-({17-hydroxy-11-methoxy-13-oxo-6,8,20-trioxapentacyclo[10.8.0.0²,⁹.0³,⁷.0¹⁴,¹⁹]icosa-1(12),2(9),10,14(19),15,17-hexaen-15-yl}oxy)oxane-2-carboxylic acid
15,16-dihydroxy-11-methoxy-6,8,20-trioxapentacyclo[10.8.0.0²,⁹.0³,⁷.0¹⁴,¹⁹]icosa-1(12),2(9),10,14(19),15,17-hexaen-13-one = 3,4,5-trihydroxy-6-({15-hydroxy-11-methoxy-13-oxo-6,8,20-trioxapentacyclo[10.8.0.0²,⁹.0³,⁷.0¹⁴,¹⁹]icosa-1(12),2(9),10,14(19),15,17-hexaen-16-yl}oxy)oxane-2-carboxylic acid
15,16-dihydroxy-11-methoxy-6,8,20-trioxapentacyclo[10.8.0.0²,⁹.0³,⁷.0¹⁴,¹⁹]icosa-1(12),2(9),10,14(19),15,17-hexaen-13-one = 3,4,5-trihydroxy-6-({16-hydroxy-11-methoxy-13-oxo-6,8,20-trioxapentacyclo[10.8.0.0²,⁹.0³,⁷.0¹⁴,¹⁹]icosa-1(12),2(9),10,14(19),15,17-hexaen-15-yl}oxy)oxane-2-carboxylic acid
17-hydroxy-11,15-dimethoxy-6,8,20-trioxapentacyclo[10.8.0.0²,⁹.0³,⁷.0¹⁴,¹⁹]icosa-1(12),2(9),10,14,16,18-hexaen-13-one = 6-({11,15-dimethoxy-13-oxo-6,8,20-trioxapentacyclo[10.8.0.0²,⁹.0³,⁷.0¹⁴,¹⁹]icosa-1(12),2(9),10,14,16,18-hexaen-17-yl}oxy)-3,4,5-trihydroxyoxane-2-carboxylic acid
16-hydroxy-11,15-dimethoxy-6,8,20-trioxapentacyclo[10.8.0.0²,⁹.0³,⁷.0¹⁴,¹⁹]icosa-1(12),2(9),10,14(19),15,17-hexaen-13-one = 6-({11,15-dimethoxy-13-oxo-6,8,20-trioxapentacyclo[10.8.0.0²,⁹.0³,⁷.0¹⁴,¹⁹]icosa-1(12),2(9),10,14(19),15,17-hexaen-16-yl}oxy)-3,4,5-trihydroxyoxane-2-carboxylic acid
11-hydroxy-15-methoxy-6,8,20-trioxapentacyclo[10.8.0.0²,⁹.0³,⁷.0¹⁴,¹⁹]icosa-1(12),2(9),10,14,16,18-hexaen-13-one = 3,4,5-trihydroxy-6-({15-methoxy-13-oxo-6,8,20-trioxapentacyclo[10.8.0.0²,⁹.0³,⁷.0¹⁴,¹⁹]icosa-1,9,11,14,16,18-hexaen-11-yl}oxy)oxane-2-carboxylic acid
4-hydroxy-11,15-dimethoxy-6,8,20-trioxapentacyclo[10.8.0.0²,⁹.0³,⁷.0¹⁴,¹⁹]icosa-1(12),2(9),10,14,16,18-hexaen-13-one = 6-({11,15-dimethoxy-13-oxo-6,8,20-trioxapentacyclo[10.8.0.0²,⁹.0³,⁷.0¹⁴,¹⁹]icosa-1(12),2(9),10,14,16,18-hexaen-4-yl}oxy)-3,4,5-trihydroxyoxane-2-carboxylic acid
4-hydroxy-11,15-dimethoxy-6,8,20-trioxapentacyclo[10.8.0.0²,⁹.0³,⁷.0¹⁴,¹⁹]icosa-1(12),2(9),10,14,16,18-hexaen-13-one = {11,15-dimethoxy-13-oxo-6,8,20-trioxapentacyclo[10.8.0.0²,⁹.0³,⁷.0¹⁴,¹⁹]icosa-1(12),2(9),10,14,16,18-hexaen-4-yl}oxidanesulfonic acid
15,16-dihydroxy-11,17,18-trimethoxy-6,8,20-trioxapentacyclo[10.8.0.0²,⁹.0³,⁷.0¹⁴,¹⁹]icosa-1(12),2(9),4,10,14,16,18-heptaen-13-one = 3,4,5-trihydroxy-6-({15-hydroxy-11,17,18-trimethoxy-13-oxo-6,8,20-trioxapentacyclo[10.8.0.0²,⁹.0³,⁷.0¹⁴,¹⁹]icosa-1(12),2(9),4,10,14,16,18-heptaen-16-yl}oxy)oxane-2-carboxylic acid
15,16-dihydroxy-11,17,18-trimethoxy-6,8,20-trioxapentacyclo[10.8.0.0²,⁹.0³,⁷.0¹⁴,¹⁹]icosa-1(12),2(9),4,10,14,16,18-heptaen-13-one = 3,4,5-trihydroxy-6-({16-hydroxy-11,17,18-trimethoxy-13-oxo-6,8,20-trioxapentacyclo[10.8.0.0²,⁹.0³,⁷.0¹⁴,¹⁹]icosa-1(12),2(9),4,10,14,16,18-heptaen-15-yl}oxy)oxane-2-carboxylic acid
15,17-dihydroxy-11,18-dimethoxy-6,8,20-trioxapentacyclo[10.8.0.0²,⁹.0³,⁷.0¹⁴,¹⁹]icosa-1(12),2(9),4,10,14(19),15,17-heptaen-13-one = 3,4,5-trihydroxy-6-({17-hydroxy-11,18-dimethoxy-13-oxo-6,8,20-trioxapentacyclo[10.8.0.0²,⁹.0³,⁷.0¹⁴,¹⁹]icosa-1(12),2(9),4,10,14,16,18-heptaen-15-yl}oxy)oxane-2-carboxylic acid
15,17-dihydroxy-11,18-dimethoxy-6,8,20-trioxapentacyclo[10.8.0.0²,⁹.0³,⁷.0¹⁴,¹⁹]icosa-1(12),2(9),4,10,14(19),15,17-heptaen-13-one = 3,4,5-trihydroxy-6-({15-hydroxy-11,18-dimethoxy-13-oxo-6,8,20-trioxapentacyclo[10.8.0.0²,⁹.0³,⁷.0¹⁴,¹⁹]icosa-1(12),2(9),4,10,14(19),15,17-heptaen-17-yl}oxy)oxane-2-carboxylic acid